Pathway figure: Ginsenoside Rg1 promotes osteogenic differentiation of rBMSCs and healing of rat tibial fractures through regulation of GR-dependent BMP-2/SMAD signaling
Paper: Ginsenoside Rg1 promotes osteogenic differentiation of rBMSCs and healing of rat tibial fractures through regulation of GR-dependent BMP-2/SMAD signaling. Yanqing Gu, et al. Sci Rep. 2016;6:25282. PMC4855182, F6
Possible Homo sapiens genes, matched automatically to the figure's text: BMP2, RUNX2, MSC
Possible Mus musculus genes, matched automatically to the figure's text: Bmp2, Smad4, Runx2, Msc

Caption: . Effect of Rg1 on the GR-dependent BMP/Smad signaling pathway.
